Curated chemical-gene interactions, Comparative Toxicogenomics Database
Organism: organism not stated

Effects on cell and tissue processes:
- the compound results in decreased membrane lipid catabolic process (PMID 7962672)

Compound: tirilazad (MeSH C053355)
